Pathway figure: NAD and NAD precursors on longevity and lifespan modulation in the budding yeast, Saccharomyces cerevisiae
Paper: The role of NAD and NAD precursors on longevity and lifespan modulation in the budding yeast, Saccharomyces cerevisiae. Chuks Kenneth Odoh, et al. Biogerontology. 2022;23(2):169-199. PMC8904166, F2

Caption: Pathways for NAD biosynthesis in yeast cell. NAD is synthesis through three basic pathways a tryptophan de novo synthesis, b NA/NAM salvage pathways and c NR-mediated synthesis. In tryptophan de novo synthesis, biosynthesis of nicotinic acid proteins (Bna 2, 7, 4, 5, 1) participate in the spontaneous cyclization leading to the formation of QA and subsequently NaMN by biosynthesis of nicotinic acid 6. On sufficient abundance of NAD, this pathway ostensibly remains inactivated. In the NA/NAM salvage pathway, NaMN is also produced upon conversion of NA; this leads to the formation of NaAD, which metabolizes to NAD using Nma1, Nma2 and Qns1, respectively. The NR-mediated NAD biosynthesis converts NR to NMN by Nrk1, which helps to synthesize NAD using Nma1, Nma2 and Pof1. In other words, NR are assimilated through the Nrk1-dependent and Urh1/Pnp1-mediated routes responsible for the utilization of exogenous NR generated from NMN by the nucleotidase activities of Isn1 and Sdt1 in the cytosol. The thick dark arrow illustrates exogenous uptake of NA from yeast growth media. Light purple arrow shows transporters of QA and NA using the Tna1 transporter and that of NR by Nrt11. The light red arrows represent some of the poorly understood mechanisms involving the leakage of molecules into the extracellular space. The left panel demonstrates the initialization of de no synthesis from tryptophan, the middle is the NA/NAM salvage pathways while the left panel illustrates NAD synthesis through NR salvage pathways. These panels are also demarcated by broken lines. White background shows the intracellular space while the pink shaded part stands for the extracellular space
